Pathway figure: TGFB signaling and MMPs interplay
Paper: Transforming Growth Factor-Beta and Matrix Metalloproteinases: Functional Interactions in Tumor Stroma-Infiltrating Myeloid Cells. Jelena Krstic, et al. ScientificWorldJournal. 2014;2014:521754. PMC3918721, Figure 1
Text mining of the figure suggests these Homo sapiens genes: LTB, LAP, SHE, RHO

Caption: TGF-β signaling and MMPs interplay. Active TGF-β binds to its cell-surface type II receptor (TBRII), inducing the activation of TGF-β type I receptor (ALK5 or TBRI) and forming a heterotetrameric complex. Then two sets of signaling pathways can be stimulated: the Smad pathway, where ALK5 phosphorylates Smad2,3 and promotes the release of Smads from the complex with SARA from the inner face of the plasma membrane (phosphorylated Smad2,3 interact with co-Smad4, forming a heteromeric complex to be translocated into the cell nucleus) and non-Smad pathways, where active TGF-β-receptor complex interacts with ubiquitin ligase tumor necrosis factor receptor-associated factor 6 (TRAF6) which in turn recruits TGF-β activated kinase 1 (TAK1) to activate p38, JNK, or NFκB pathway. On the other hand, TGF-β binding provokes the phosphorylation of ALK5 at tyrosine residues which enable the formation of Shc-Grb2/SoS complex to activate Ras-Raf1-MEK1,2-ERK1,2 signaling. Finally, receptor activated complexes can activate PI3K, provoking the activation of AKT and the small Rho GTPases. The activation of both Smad and non-Smad signaling pathways in turn initiate transcriptional or nontranscriptional activity to regulate MMPs expression, thus incrementing the protein levels in tumor microenvironment. When membrane bound MMPs or soluble MMPs are expressed, they may promote the activation of latent TGF-β by proteolytic cleavage within the N-terminal region of the latency-associated peptide (LAP) or the large latent complex (LLC).
